Enzyme: TESK1
Organism: Homo sapiens
Modification: phosphorylation
Protein name: Dual specificity testis-specific protein kinase 1

Substrates and sites (the sources may list a subunit or partner of the modifying enzyme):
1. CFL1: Ser3 [HPRD, KEA, PhosphoSite, SIGNOR, phosphoELM; PMID 11340065, 11418599, 11925442, 18491316, 18578522, 18669648, 18702456, 19413330, 19651622, 20058876, 20068231, 9655398, 11294912]
2. CFL2: Ser3 [SIGNOR; PMID 11418599]
3. DSTN: Ser3 [PhosphoSite]
4. TESK1: Ser220 [HPRD, KEA, SIGNOR, phosphoELM; PMID 10207045]; Ser440 [KEA; PMID 11555644]